Target: ATP6AP1
Organism: Homo sapiens
Identifier: Q15904
Protein name: V-type proton ATPase subunit S1

Regulation collected from pathway and interaction resources:
1. Binding partners, no direction known: ANG [HPRD, SPIKE; PMID 16169070]; HBA1 [HPRD, SPIKE; PMID 16169070]

Intercellular roles and location: intracellular, plasma membrane transmembrane, transmembrane, transmembrane predicted